Reaction: ricinine aminohydrolase
KEGG reaction R03593

## Equation
Ricinine + 2 H2O <=> 3-Carboxy-4-methoxy-N-methyl-2-pyridone + Ammonia

## Compounds
- H2O (C00001, H2O)
- Ammonia (C00014, NH3)
- Ricinine (C01526, C8H8N2O2)
- 3-Carboxy-4-methoxy-N-methyl-2-pyridone (C04447, C8H9NO4)

## Substrate-product pairs
- Ricinine / 3-Carboxy-4-methoxy-N-methyl-2-pyridone (RC00959)

## Enzymes
- ricinine nitrilase (EC 3.5.5.2)

## Cross-references
- RHEA: 22707
